# Stealthin C
KEGG compound C12392

[Properties]
  Formula: C18H13NO4
  Exact mass: 307.0845
  Mol weight: 307.30

[Reactions]
  Kinobscurinone <=> Stealthin C (R06672)
  Stealthin C <=> Prekinamycin (R06673)

[Pathways]
  Biosynthesis of type II polyketide products (map01057)

[Classification]
  Lipids > PK  Polyketides > PK08 Angucyclines

[Cross-references]
  PubChem: 582782
  ChEBI: 32153
  NIKKAJI: J767.638G
